Organism: Homo sapiens
Category: Drug Action

Description:
Bivalirudin, marketed as Angiomax or Angiox, is a bivalent direct thrombin inhibitor that binds directly to the active site of thrombin, as well as its exosite. It is synthetically created, and is structurally similar to the drug hirudin, which is found in medicinal leeches. It is used in preventing coagulation and formation of blood clots due to the inactivation of the enzyme that catalyzes activation of coagulation factors V, XIII and fibrinogen. Bivalirudin is a reversible direct thrombin inhibitor, as over time, thrombin can cleave the bonds between it and bivalirudin, allowing it to become active again. After injection, bivalirudin enters the blood stream and directly binds to thrombin, preventing its use as an enzyme. This prevents catalyzation of factor V to factor Va, which would form the prothrombinase complex and create more thrombin. It also prevents the catalysis fibrinogen or factor I to fibrin, which then polymerizes to form the blood clot. The lack of useable thrombin also prevents the catalysis of factor XIII to factor XIIIa, which is necessary to crosslink the polymerized fibrin to form a water insoluble clot.

Proteins:
Coagulation factor V (F5, P12259); Coagulation factor XIII A chain (F13A1, P00488); Coagulation factor XIII B chain (F13B, P05160); Fibrinogen alpha chain (FGA, P02671); Fibrinogen beta chain (FGB, P02675); Fibrinogen gamma chain (FGG, P02679)

Compounds and other labels in the diagram:
Activation; Calcium

References:
PMID 16466327, PMID 17381384, PMID 16553503, PMID 11156732, PMID 21108549, PMID 16614733, PMID 12851152

Pathway: Bivalirudin Action (PW122445)